Reaction: alpha-L-rhamnose + PD00222 = MONOMER-47
Not balanced or not checked.

The same reaction in each source database:
- ModelSEED: alpha-L-Rhamnose + PD00222 = MONOMER-47

Names: RXN0-285.c

Source identifiers: ModelSEED rxn28632
MetaNetX MNXR178405
